EC 3.4.22.49: separase (BRENDA) (part 2 of 3)
Reaction: all bonds known to be hydrolysed by this endopeptidase have arginine in P1 and an acidic residue in P4. P6 is often occupied by an acidic residue or by an hydroxy-amino-acid residue, the phosphorylation of which enhances cleavage

Queralt, E.; Uhlmann, F. Separase cooperates with Zds1 and Zds2 to activate Cdc14 phosphatase in early anaphase (2008), J. Cell Biol., 182, 873-883.
Organisms: Saccharomyces cerevisiae
Cloning: Zds1 is required for Separase-induced Cdc14 activation. Analysing the role of proteins Zds1 and Zds2 in mitotic exit machinery
Names used: separase

Fujita, T.; Epperly, M.W.; Zou, H.; Greenberger, J.S.; Wan, Y. Regulation of the anaphase-promoting complex-separase cascade by transforming growth factor-beta modulates mitotic progression in bone marrow stromal cells (2008), Mol. Biol. Cell, 19, 5446-5455.
Organisms: Mus musculus
Source tissue: bone marrow stromal cell line
Variants: S1126A (specifically abolished separase hyperphosphorylation in Smad3-deficient cells)
Cloning: enhanced cyclin-dependent kinase 1 activity due to deregulation of CDC27-anaphase-promoting complex leads in turn to hyperphosphorylation of Separase, impeding chromatid separation. Regulation of mitotic progression by transforming growth factor-beta in bone marrow stromal cells is through targeting the APC-separase pathway
Names used: separase

Lu, Y.; Cross, F. Mitotic exit in the absence of separase activity (2009), Mol. Biol. Cell, 20, 1576-1591.
Organisms: Saccharomyces cerevisiae
Protein: ESP1 (Q03018)
Inhibitors (-): Pds1 (Pds1 is a chaperone, inhibition of Esp1 by overexpression of undegradable Pds1 blocks mitotic exit via blockage of cohesin cleavage)
Specific activity: Esp1 contributes to mitotic exit kinetics mainly through cohesin cleavage. Absence of Esp1 activity: only a minor mitotic exit delay observed which is consistent with a Cdc14 early anaphase release defect. Esp1 overexpression drives mitotic exit in Cdc20-depleted cells arrested in metaphase. Activity of overexpressed Esp1 depends on spindle integrity and the mitotic exit network.
Names used: Esp1 (included in the Cdc14 early anaphase release network); separase

Huang, X.; Andreu-Vieyra, C.V.; Wang, M.; Cooney, A.J.; Matzuk, M.M.; Zhang, P. Preimplantation mouse embryos depend on inhibitory phosphorylation of separase to prevent chromosome missegregation (2009), Mol. Cell. Biol., 29, 1498-1505.
Organisms: Mus musculus
Inhibitors (-): securin (activity inhibited prior to the onset of the anaphase)
Post-translational modification: phosphoprotein (phosphorylation on Ser1121, mechanism to inhibit activity prior to the onset of the anaphase. Inhibitory phosphorylation of separase is not required for meiosis. Critical role of separase phosphorylation in germ cell development as well as in early embryogenesis)
Variants: S1121A (mutation causes embryogenesis failure between the 8- and 16-cell stages in mice)
Names used: separase

Bessat, M.; Ersfeld, K. Functional characterization of cohesin SMC3 and separase and their roles in the segregation of large and minichromosomes in Trypanosoma brucei (2009), Mol. Microbiol., 71, 1371-1385.
Organisms: Trypanosoma brucei
Natural substrates and products: TbSep is essential for the segregation of both large and minichromosomes (RNAi experiment)
Localisation: cytoplasm (prodominant localisation); Separase is present in the cell during the entire cell cycle, but excluded from the nucleus until the metaphase-anaphase transition
Molecular weight: 126000 Da (calculated mass of the native separase, SDS-PAGE, Western blot)
Cloning: continuous overexpression of cmyc tagged TbSep is lethal to the cells
Names used: separase; TbSep

Zhang, N.; Ge, G.; Meyer, R.; Sethi, S.; Basu, D.; Pradhan, S.; Zhao, Y.J.; Li, X.N.; Cai, W.W.; El-Naggar, A.K.; Baladandayuthapani, V.; Kittrell, F.S.; Rao, P.H.; Medina, D.; Pati, D. Overexpression of Separase induces aneuploidy and mammary tumorigenesis (2008), Proc. Natl. Acad. Sci. USA, 105, 13033-13038.
Organisms: Homo sapiens, Mus musculus
Source tissue: breast cancer cell (Separase is significantly overexpressed in human breast tumors compared with matched normal tissue (Western blot)) [Homo sapiens]; mammary epithelial cell line (diploid FSK3 mouse mammary epithelial cells) [Mus musculus]
Cloning: analysis of correlation between overexpression of separase and aneuploidy in tetracycline-inducible diploid FSK3 mouse mammary epithelial cells [Mus musculus]
Names used: separase [Mus musculus, Homo sapiens]

Basu, D.; Zhang, N.; Panigrahi, A.K.; Horton, T.M.; Pati, D. Development and validation of a fluorogenic assay to measure separase enzyme activity (2009), Anal. Biochem., 392, 133-138.
Organisms: Homo sapiens
Natural substrates and products: Rad21 + H2O -> fragments of Rad21
Substrates and products: acetyl-Asp-Arg-Glu-Ile-Nle-Arg-7-amido-4-methylcoumarin + H2O -> acetyl-Asp-Arg-Glu-Ile-Nle-Arg + 7-amino-4-methylcoumarin (acetyl-Asp-Arg-Glu-Ile-Nle-Arg is the Rad21-peptidyl); does not cleave Leu-Glu-His-Asp-CHO-7-amido-4-methylcoumarin
Activators (+): separase can be activated by incubating immunoglobulin G-Sepharose 6 containing ZZ TEV4-separase with anaphase-initiated Xenopus cytostatic factor to degrade its inhibitor securin at room temperature for 1 h
Inhibitors (-): securin
KM: 0.293 mM for acetyl-Asp-Arg-Glu-Ile-Nle-Arg-7-amido-4-methylcoumarin (at 37°C)
Function: physiological function (separase plays a pivotal role in the separation of sister chromatids at anaphase by cleaving its substrate cohesin Rad21)
Expression: up-regulated (separase is overexpressed and mislocalized in a wide range of human cancers, including breast, prostate, and osteosarcoma)
Source tissue: HEL cell; HL-60 cell
pH optimum: 7.7
pH range: 6-9
Temperature optimum: 37 °C
Temperature range: 30-55 °C
Thermal stability: 4 °C (no appreciable activity is observed at 4°C)
Storage: -20°C, 1 week, no significant loss of activity; 23°C, 48 h, 17% loss of activity; 4°C, 48 h, 12% loss of activity; temperature, storage medium, duration, loss of activity
Cloning: expressed in HEK-293T cells

Bembenek, J.N.; White, J.G.; Zheng, Y. A role for separase in the regulation of RAB-11-positive vesicles at the cleavage furrow and midbody (2010), Curr. Biol., 20, 259-264.
Organisms: Caenorhabditis elegans
Function: malfunction (loss of separase function during the early mitotic divisions causes cytokinesis failure, depletion of separase causes the accumulation of RAB-11-positive vesicles at the cleavage furrow and midbody); physiological function (separase is required for cytokinesis by regulating the incorporation of RAB-11-positive vesicles into the plasma membrane at the cleavage furrow and midbody)
Source tissue: embryo (separase localizes to the ingressing furrow and midbody during cytokinesis in the Caenorhabditis elegans embryo)
Names used: sep-1

Tsou, M.F.; Wang, W.J.; George, K.A.; Uryu, K.; Stearns, T.; Jallepalli, P.V. Polo kinase and separase regulate the mitotic licensing of centriole duplication in human cells (2009), Dev. Cell, 17, 344-354.
Organisms: Homo sapiens
Natural substrates and products: cohesin + H2O -> fragments of cohesin
Inhibitors (-): securin
Function: malfunction (loss of separase blocks centriole disengagement during mitotic exit and delays assembly of new centrioles during the following S phase); physiological function (separase acts during M phase to license centrosome duplication)
Source tissue: HCT-116 cell
Molecular weight: 160000 Da (autocleavage fragment of separase, SDS-PAGE); 220000 Da (full-length separase, SDS-PAGE)

Katis, V.L.; Lipp, J.J.; Imre, R.; Bogdanova, A.; Okaz, E.; Habermann, B.; Mechtler, K.; Nasmyth, K.; Zachariae, W. Rec8 phosphorylation by casein kinase 1 and Cdc7-Dbf4 kinase regulates cohesin cleavage by separase during meiosis (2010), Dev. Cell, 18, 397-409.
Organisms: Saccharomyces cerevisiae, Saccharomyces cerevisiae SK1
Natural substrates and products: cohesin + H2O -> fragments of cohesin [Saccharomyces cerevisiae, Saccharomyces cerevisiae SK1]; Rec8 + H2O -> fragments of Rec8 (phosphorylation either of separase or cohesin is necessary for Rec8 cleavage) [Saccharomyces cerevisiae, Saccharomyces cerevisiae SK1]
Names used: Esp1 [Saccharomyces cerevisiae]

Wu, S.; Scheible, W.R.; Schindelasch, D.; Van Den Daele, H.; De Veylder, L.; Baskin, T.I. A conditional mutation in Arabidopsis thaliana separase induces chromosome non-disjunction, aberrant morphogenesis and cyclin B1,1 stability (2010), Development, 137, 953-961.
Organisms: Arabidopsis thaliana
Protein: ecotype Columbia
Substrates and products: cohesin + H2O -> fragments of cohesin
Function: malfunction (Arabidopsis thaliana radially swollen 4 (rsw4), a temperature-sensitive mutant, harbors a mutation in At4g22970, the separase. Loss of separase function in rsw4 at the restrictive temperature is indicated by the widespread failure of replicated chromosomes to disjoin. rsw4 has neither pronounced cell cycle arrest nor anomalous spindle formation, rsw4 roots have disorganized cortical microtubules and accumulate the mitosis-specific cyclin, cyclin B1,1); physiological function (plant separase, in addition to cleaving cohesin, regulates cyclin B1,1, with profound ramifications for morphogenesis)

Nakamura, A.; Arai, H.; Fujita, N. Centrosomal Aki1 and cohesin function in separase-regulated centriole disengagement (2009), J. Cell Biol., 187, 607-614.
Organisms: Homo sapiens
Natural substrates and products: Scc1 + H2O -> fragments of Scc1 (Scc1 is a subunit of cohesion, centrosomal Scc1 is cleaved by separase coincidentally with chromatin Scc1)
Function: physiological function (sister chromatid separation at anaphase is triggered by cleavage of the cohesin subunit Scc1, which is mediated by separase)
Source tissue: HEK-293T cell; HeLa cell

Kudo, N.R.; Anger, M.; Peters, A.H.; Stemmann, O.; Theussl, H.C.; Helmhart, W.; Kudo, H.; Heyting, C.; Nasmyth, K. Role of cleavage by separase of the Rec8 kleisin subunit of cohesin during mammalian meiosis I (2009), J. Cell Sci., 122, 2686-2698.
Organisms: Homo sapiens
Substrates and products: Rec8 + H2O -> fragments of Rec8 (Rec8 is a meiosis-specific alpha-kleisin subunit of cohesion, phosphorylation by polo-like kinase 1 of either Rec8 or separase, or both, promotes Rec8 cleavage. Separase prefers to cleave at R454); Scc1 + H2O -> fragments of Scc1 (Scc1 is an alpha-kleisin subunit of cohesin)
Inhibitors (-): securin
Variants: C1129S (inactive); S1126A/T1346A (active mutant)
Cloning: the active (S1126A/T1346A) and the inactive (C1129S) separase mutants are coexpressed in HEK-293T cells with human securin

Ishiguro, T.; Tanaka, K.; Sakuno, T.; Watanabe, Y. Shugoshin-PP2A counteracts casein-kinase-1-dependent cleavage of Rec8 by separase (2010), Nat. Cell Biol., 12, 500-506.
Organisms: Homo sapiens
Natural substrates and products: Rec8 + H2O -> fragments of Rec8 (the phosphorylations of Rec8 at S412 and the surrounding sites, which are most probably dependent on CK1, are essential for the cleavability of Rec8 by separase)

Yang, X.; Boateng, K.A.; Strittmatter, L.; Burgess, R.; Makaroff, C.A. Arabidopsis separase functions beyond the removal of sister chromatid cohesion during meiosis (2009), Plant Physiol., 151, 323-333.
Organisms: Arabidopsis thaliana
Natural substrates and products: cohesin + H2O -> cleaved cohesin
Function: malfunction (meiotic expression of ESP RNA interference blocks the removal of cohesin during both meiosis I and II, results in alterations in nonhomologous centromere association, disrupts the radial microtubule system after telophase II, and affects the proper establishment of nuclear cytoplasmic domains, resulting in the formation of multinucleate microspores); physiological function (Separase is essential for sister chromatid separation during anaphase II. Separase-mediated proteolytic cleavage of the alpha-kleisin subunit of the cohesin complex at the metaphase-to-anaphase transition is essential for the proper segregation of chromosomes. Separase is also involved in mitotic and meiotic anaphase spindle assembly and elongation, interphase spindle pole body positioning, and epithelial cell reorganization)
Source tissue: meiotic cell
Names used: ESP

Vinod, P.K.; Freire, P.; Rattani, A.; Ciliberto, A.; Uhlmann, F.; Novak, B. Computational modelling of mitotic exit in budding yeast: the role of separase and Cdc14 endocycles (2011), J. R. Soc. Interface, 8, 1128-1141.
Organisms: Saccharomyces cerevisiae
Activators (+): Cdc20 is essential for mitotic progression
Inhibitors (-): securin Pds1 (an inhibitor of separase Esp1 in budding yeast. As Pds1 is degraded, Esp1 is activated, and cells transit into anaphase)
Function: dynamics of the mitotic exit control system in budding yeast, Queralt's model, modifications, overview. Queralt's model centres around the non-proteolytic function of separase Esp1, which triggers a positive feedback in the activation of MEN by FEAR-induced release of Cdc14; physiological function (separase Esp1 is a protease specialized in the cleavage of sister chromatid cohesion. When inhibitor securin Pds1 is degraded, Esp1 is activated, and cells transit into anaphase. Esp1, together with Clb2- and Polo-kinases, promotes Cdc14 activation through the FEAR network. Separase also leads to the activation of Cdc14 phosphatase. The phosphatase is kept inactive in the nucleolus by Net1 throughout the cell cycle until anaphase. The proteolytic function of separase causes spindle elongation by cohesin cleavage, which activates mitotic exit network, MEN, by bringing Tem1 together with its activator Lte1)
Names used: Esp1

Kucej, M.; Zou, H. DNA-dependent cohesin cleavage by separase (2011), Nucleus, 1, 4-7.
Organisms: Homo sapiens, Mus musculus, Saccharomyces cerevisiae
Natural substrates and products: cohesin + H2O -> ? (separase selectively cleaves only the chromosome-associated cohesin with the cofactor chromosomal DNA) [Mus musculus, Saccharomyces cerevisiae]; cohesin + H2O -> ? (separase selectively cleaves only the chromosome-associated cohesin with the cofactor chromosomal DNA, chromosome-associated cohesin is cleaved preferentially by separase, mechanism) [Homo sapiens]
Substrates and products: cohesin + H2O -> ? [Mus musculus, Homo sapiens, Saccharomyces cerevisiae]
Activators (+): DNA (chromosomal DNA is required as a cofactor for the cleavage of cohesin to occur, and allows separase to selectively cleave only the chromosome-associated cohesin) [Saccharomyces cerevisiae]; DNA (chromosomal DNA is required as a cofactor for the cleavage of cohesin to occur, and allows separase to selectively cleave only the chromosome-associated cohesin. Separase binds to DNA in a sequence nonspecific manner in vitro and associates with the entire length of the mitotic chromosomes) [Mus musculus, Homo sapiens]; most of the budding yeast cohesin is cleaved in anaphase, and this cleavage is stimulated by phosphorylation of the Scc1 subunit by the Plk1 kinase [Saccharomyces cerevisiae]
Inhibitors (-): nuclear exclusion of separase might provide the means to preclude cohesin cleavage at telophase and G1 stage of the cell cycle [Homo sapiens, Mus musculus]; cohesin cleavage is inhibited by a PP2ACdc55-dependent mechanism [Saccharomyces cerevisiae]; securin [Homo sapiens, Mus musculus, Saccharomyces cerevisiae]
Function: malfunction (cells that do not express both Cdc55 and securin prematurely separate their sister chromatids, leading to cell death) [Homo sapiens, Saccharomyces cerevisiae]; malfunction (cells that do not express both Cdc55 and securin prematurely separate their sister chromatids, leading to cell death. Mutant mice lacking securin and expressing a non-phosphorylatable separase die in embryonic stage. But mouse embryonic stem cells lacking both these separase regulations can still progress through mitosis in a timely fashion with correct chromosome segregation) [Mus musculus]; physiological function (sister chromatid cohesion depends on the cohesin complex, a proteinaceous ring that entraps the chromatids together. At the metaphase-to-anaphase transition, separase is activated and completely dissolves the cohesion by cleaving SCC1, a subunit of the cohesin complex. As one of the key executors of anaphase, separase is regulated temporally and spatially by often redundant mechanisms. Chromosomal DNA dependent cohesin cleavage by separase is a component of a regulatory pathway that cells utilize to protect the bulk of cohesin. Degradation of securin plays a critical role in the timely activation of separase activity. But securin-independent separase regulation occur, cohesin cleavage is inhibited by a PP2ACdc55-dependent mechanism. Most of the budding yeast cohesin is cleaved in anaphase, and this cleavage is stimulated by phosphorylation of the Scc1 subunit by the Plk1 kinase) [Saccharomyces cerevisiae]; physiological function (sister chromatid cohesion depends on the cohesin complex, a proteinaceous ring that entraps the chromatids together. At the metaphase-to-anaphase transition, separase is activated and completely dissolves the cohesion by cleaving SCC1, a subunit of the cohesin complex. As one of the key executors of anaphase, separase is regulated temporally and spatially by often redundant mechanisms. Chromosomal DNA dependent cohesin cleavage by separase is a component of a regulatory pathway that cells utilize to protect the bulk of cohesin. Degradation of securin plays a critical role in the timely activation of separase activity. In vertebrate cells, separase is phosphorylated and inhibited before anaphase by a cyclin B/CDK1. Nuclear exclusion of separase might provide the means to preclude cohesin cleavage at telophase and G1 stage of the cell cycle) [Mus musculus, Homo sapiens]
Post-translational modification: phosphoprotein (in vertebrate cells, separase is phosphorylated and inhibited before anaphase by a cyclin B/CDK1. This phosphorylation leads to an inhibitory binding of the cyclin B/CDK1 complex to separase) [Mus musculus, Homo sapiens]; phosphoprotein (most of the budding yeast cohesin is cleaved in anaphase, and this cleavage is stimulated by phosphorylation of the Scc1 subunit by the Plk1 kinase) [Saccharomyces cerevisiae]

Moschou, P.N.; Bozhkov, P.V. Separases: biochemistry and function (2012), Physiol. Plant., 145, 67-76.
Organisms: Arabidopsis thaliana, Caenorhabditis elegans, Chlamydomonas reinhardtii, Saccharomyces cerevisiae, Cryptosporidium muris, Ricinus communis, Drosophila melanogaster, Homo sapiens, Oryza sativa, Schizosaccharomyces pombe, Sorghum bicolor, Vitis vinifera
Protein: ESP1 (Q5IBC5) (ESP; gene AtESP) [Arabidopsis thaliana]; gene Sep-1 [Caenorhabditis elegans]; gene ESP1 [Chlamydomonas reinhardtii, Saccharomyces cerevisiae]; gene Separase [Cryptosporidium muris, Ricinus communis]; gene Sse/THR, Drosophila separase is encoded by two different genes: (1) Sse-encoding separase-like protein with protease domain and (2) THR (three rows) for the protein interacting with PIM (pimples), a securin homologue of Drosophila [Drosophila melanogaster]; gene hESP [Homo sapiens]; gene Os02g0770700 [Oryza sativa]; gene Cut1 [Schizosaccharomyces pombe]; gene XM_002454579 [Sorghum bicolor]; gene LOC100259948 [Vitis vinifera]
Natural substrates and products: cohesin + H2O -> ? [Drosophila melanogaster, Chlamydomonas reinhardtii, Homo sapiens, Saccharomyces cerevisiae, Schizosaccharomyces pombe, Caenorhabditis elegans, Ricinus communis, Sorghum bicolor, Oryza sativa, Vitis vinifera, Arabidopsis thaliana, Cryptosporidium muris]; autocleavage of human separase is to be essential and results in conformational changes [Homo sapiens]; Slk19 + H2O -> ? (a protein implicated in the mitotic exit via its role in the stabilization of spindle in budding yeast) [Saccharomyces cerevisiae]
Metals and ions: Ca2+ (the enzyme contains a Ca2+-binding EF-hand motif, which can possibly affect separase interaction with the spindle, similar to the budding yeast Esp1, or alternatively Ca2+ might be a critical component for (auto-)catalysis) [Arabidopsis thaliana]
Inhibitors (-): separase is kept inactive in human cells by Cdk(Cdc2)-dependent phosphorylation even when securin is degraded [Homo sapiens]; securin (in addition to its inhibitory role, can act as a molecular chaperone of separase, essential for its proper folding) [Arabidopsis thaliana, Caenorhabditis elegans, Chlamydomonas reinhardtii, Cryptosporidium muris, Drosophila melanogaster, Oryza sativa, Ricinus communis, Sorghum bicolor, Vitis vinifera]; securin (in addition to its inhibitory role, can act as a molecular chaperone of separase, essential for its proper folding. Securin is dispensable for the growth of normal human cells, in contrast to cancer cells, where depletion of PTTG1 leads to chromosome instability. The human separase-securin complex shows a whale-type distinct elongated pattern. In this complex, securin is thought to interact with the N-part of separase spanned by the ARM repeats. The N- to C-terminus intramolecular interaction in separase molecules is considered to be necessary for their catalytic activation, and this interaction is abolished by securin binding) [Homo sapiens]; securin (in addition to its inhibitory role, can act as a molecular chaperone of separase, essential for its proper folding. The first 156 amino acids of Esp1 seem imperative for the binding of securin Pds1, it interacts with other parts of Esp1 as well) [Saccharomyces cerevisiae]; securin (in addition to its inhibitory role, can act as a molecular chaperone of separase, essential for its proper folding. Interaction takes place between the N-terminus of separase and the C-terminus of securin) [Schizosaccharomyces pombe]
Function: evolution (separases belong to CD clan of cysteine proteases. Unlike other members of this clan, separases are large multidomain proteins with more than 1000 amino acid residues. Mode of action in vivo and mechanistic differences in mitosis between organisms, overview) [Drosophila melanogaster, Chlamydomonas reinhardtii, Schizosaccharomyces pombe, Caenorhabditis elegans, Ricinus communis, Sorghum bicolor, Cryptosporidium muris]; evolution (separases belong to CD clan of cysteine proteases. Unlike other members of this clan, separases are large multidomain proteins with more than 1000 amino acid residues. The catalytic domain of Arabidopsis separase exhibits 31 and 32% identity to the corresponding domains of human and budding yeast homologues, respectively, while the identity exceeds 50% within plant kingdom showing that the proteolytic domain of separases is the most conserved one. The sequence identity drops dramatically for the N-termini of separases. For example, the identity of the first 600 amino acid residues between Arabidopsis and Vitis vinifera separases does not exceed 39%, and it is only 30% between Arabidopsis and rice. Mode of action in vivo and mechanistic differences in mitosis between organisms, overview) [Arabidopsis thaliana]; evolution (separases belong to CD clan of cysteine proteases. Unlike other members of this clan, separases are large multidomain proteins with more than 1000 amino acid residues. The catalytic domain of Arabidopsis thaliana separase exhibits 31 and 32% identity to the corresponding domains of human and budding yeast homologues, respectively. The sequence identity drops dramatically for the N-termini of separases. Mode of action in vivo and mechanistic differences in mitosis between organisms, overview) [Homo sapiens, Saccharomyces cerevisiae]; evolution (separases belong to CD clan of cysteine proteases. Unlike other members of this clan, separases are large multidomain proteins with more than 1000 amino acid residues. The sequence identity exceeds 50% within plant kingdom showing that the proteolytic domain of separases is the most conserved one. The sequence identity drops dramatically for the N-termini of separases. For example, the identity of the first 600 amino acid residues between Arabidopsis thaliana and Oryza sativa is only 30%. Mode of action in vivo and mechanistic differences in mitosis between organisms, overview) [Oryza sativa]; evolution (separases belong to CD clan of cysteine proteases. Unlike other members of this clan, separases are large multidomain proteins with more than 1000 amino acid residues. The sequence identity exceeds 50% within plant kingdom showing that the proteolytic domain of separases is the most conserved one. The sequence identity drops dramatically for the N-termini of separases. For example, the identity of the first 600 amino acid residues between Arabidopsis thaliana and Vitis vinifera separases does not exceed 39%. Mode of action in vivo and mechanistic differences in mitosis between organisms, overview) [Vitis vinifera]; malfunction (human cells with one hESP allele-encoding uncleavable protein and another allele harboring a single cleavage site grow slowly owing to cell cycle delay, in particular during G2/M transition, but not when it was expected, i.e. during anaphase) [Homo sapiens]; malfunction (in the cells lacking securin Pds1, Esp1 distribution is largely restricted to the cytoplasm) [Saccharomyces cerevisiae]; malfunction (knocking down AtESP in meiocytes using RNAi unexpectedly converts the symmetric radial microtubule systems that form after telophase II into asymmetric structures partially resembling phragmoplasts) [Arabidopsis thaliana]; malfunction (loss of either APC or separase results in a failure of the transduction of the presumed polarity signal from the centrosome cortex) [Drosophila melanogaster]; human separase is present in cells as a part of very large protein complex, which in addition to securin contains also Cdk and cyclin B1, both able to inhibit separase. Securin, in addition to its inhibitory role, can act as a molecular chaperone of separase, essential for its proper folding. The human separase-securin complex shows a whale-type distinct elongated pattern. In this complex, securin is thought to interact with the N-part of separase spanned by the ARM repeats. The N- to C-terminus intramolecular interaction in separase molecules is considered to be necessary for their catalytic activation, and this interaction is abolished by securin binding [Homo sapiens]
Function: securin, in addition to its inhibitory role, can act as a molecular chaperone of separase, essential for its proper folding [Drosophila melanogaster, Chlamydomonas reinhardtii, Caenorhabditis elegans, Ricinus communis, Sorghum bicolor, Oryza sativa, Vitis vinifera, Arabidopsis thaliana, Cryptosporidium muris]; securin, in addition to its inhibitory role, can act as a molecular chaperone of separase, essential for its proper folding. Interaction takes place between the N-terminus of separase and the C-terminus of securin [Schizosaccharomyces pombe]; securin, in addition to its inhibitory role, can act as a molecular chaperone of separase, essential for its proper folding. Securin is dispensable for the growth of normal human cells. The first 156 amino acids of Esp1 seem imperative for the binding of securin Pds1, it interacts with other parts of Esp1 as well. Securin is not only a guardian of separase, but is also responsible for its translocation to the nucleus in the budding yeast [Saccharomyces cerevisiae]; physiological function (function of separases in metaphase to anaphase transition, overview) [Chlamydomonas reinhardtii, Caenorhabditis elegans, Cryptosporidium muris]; physiological function (function of separases in metaphase to anaphase transition, overview. Human separase is a potential oncogene and hESP transcripts are accumulated in a large number of tumors) [Homo sapiens]; physiological function (function of separases in metaphase to anaphase transition, overview. Separase cleaves and removes the remaining centromeric cohesin. In plants, the molecular mechanisms regulating sister chromatid separation remain largely elusive) [Ricinus communis, Sorghum bicolor, Oryza sativa, Vitis vinifera]; physiological function (function of separases in metaphase to anaphase transition, overview. Separase cleaves and removes the remaining centromeric cohesin. In plants, the molecular mechanisms regulating sister chromatid separation remain largely elusive. AtESP plays a role in microtubule organization or cell polarity, and an additional role for AtESP beyond cohesin cleavage) [Arabidopsis thaliana]; physiological function (function of separases in metaphase to anaphase transition, overview. Separase cleaves and removes the remaining centromeric cohesin. In yeasts, separase is responsible for the removal of both arm and centromeric cohesin after its phosphorylation by Cdc5 or other Plks. Esp1 action is not limited to this stage. When securin is depleted in yeast cells, the proteolytic activity of Esp1 is no longer cell cycle regulated, while Scc1 is cleaved on schedule suggesting the existence of additional regulatory elements) [Saccharomyces cerevisiae]; physiological function (function of separases in metaphase to anaphase transition, overview. Separase cleaves and removes the remaining centromeric cohesin. In yeasts, separase is responsible for the removal of both arm and centromeric cohesin after its phosphorylation by Cdc5 or other Plks. Separase can target both centromeric cohesin and cohesin of chromosomal arms. Cohesin is implicated in transcriptional regulation in Schizosaccharomyces pombe. When securin is depleted in yeast cells, the proteolytic activity of Esp1 is no longer cell cycle regulated, while Scc1 is cleaved on schedule suggesting the existence of additional regulatory elements) [Schizosaccharomyces pombe]; physiological function (function of separases in metaphase to anaphase transition, overview. The activated APCCdc20/separase pathway plays a fundamental role in the establishment of the anterior-posterior axis) [Drosophila melanogaster]
Localisation: budding yeast Esp1 is localized to the centrosomes and spindle before anaphase [Saccharomyces cerevisiae]; human separase is associated with centrosomes but not with spindle before anaphase, featuring predominantly cytoplasmic localization in non-dividing cells [Homo sapiens]; in fission yeast Cut1 features similar localization in the beginning of anaphase onset persisting on the spindle until mid-anaphase [Schizosaccharomyces pombe]
Source tissue: human separase is present in cells as a part of very large protein complex, which in addition to securin contains also Cdk and cyclin B1, both able to inhibit separase [Homo sapiens]
Post-translational modification: phosphorylation and potential autocleavage sites span the region of the last ARM repeats and the central unstructured region. Human separase has an N-terminal region spanned by 26 ARM repeats and separated from the two caspase-like domains, one of which is active, by the unstructured region [Homo sapiens]; phosphoprotein (phosphorylation sites span the region of the last ARM repeats and the central unstructured region) [Homo sapiens]; proteolytic modification (during metaphase, separase is kept inactive through its binding to the chaperone securin. During anaphase, APCcdc20 cleaves securin releasing separase. Active separase cleaves itself, and the resulting N- and C-terminal fragments associate, mechanism of separase maturation during metaphase to anaphase transition) [Drosophila melanogaster, Chlamydomonas reinhardtii, Saccharomyces cerevisiae, Schizosaccharomyces pombe, Caenorhabditis elegans, Ricinus communis, Sorghum bicolor, Oryza sativa, Vitis vinifera, Arabidopsis thaliana, Cryptosporidium muris]; proteolytic modification (during metaphase, separase is kept inactive through its binding to the chaperone securin. During anaphase, APCcdc20 cleaves securin releasing separase. Active separase cleaves itself, and the resulting N- and C-terminal fragments associate, mechanism of separase maturation during metaphase to anaphase transition. Autocleavage of human separase is to be essential and results in conformational changes. The C-terminal fragment of human separase, which results from autocleavage, is more unstable than the N-terminal one. The C-terminal fragment, which possesses the catalytic domain of separase, is subjected to the N-end rule pathway of protein degradation. Consequently, catalytic activity of separase can persist only for a short period of time facilitating switch off of its proteolytic function upon entering anaphase) [Homo sapiens]
Variants: generation of human cells with one hESP allele-encoding uncleavable protein and another allele harboring a single cleavage site, the cells grow slowly owing to cell cycle delay, in particular during G2/M transition, but not when it was expected, i.e. during anaphase [Homo sapiens]; the loss-of-function of Esp1 activity in yeast cells could be complemented by the tobacco etch virus, TEV, protease, which is also able to cleave Scc1 thus promoting segregation of sister chromatids [Saccharomyces cerevisiae]
Subunits: the human separase is composed of three domains: the tail, the trunk, and the head, structure modeling. The first two domains are spanned by Armadillo, ARM, repeats, which are composed of multiple 42 amino acid repeats and are present in the proteomes of all eukaryotic organisms. The ARM repeat domain is highly conserved right-handed super helix of ?-helices, which serves as molecular scaffold for protein-protein interactions. Phosphorylation and potential autocleavage sites span the region of the last ARM repeats and the central unstructured region. Human separase has an N-terminal region spanned by 26 ARM repeats and separated from the [Homo sapiens]
Names used: Esp1 [Saccharomyces cerevisiae]